Role of Acc1 in Lipid Metabolism(A) Metabolic pathway for FA and lipid synthesis
Regulation of Gene Expression through a Transcriptional Repressor that Senses Acyl-Chain Length in Membrane Phospholipids. Harald F. Hofbauer, et al. Dev Cell. 2014 Jun 23;29(6):729-739. PMC4070385, F1

Role of Acc1 in Lipid Metabolism(A) Metabolic pathway for FA and lipid synthesis. Acc1, which is negatively regulated by Snf1 kinase, catalyzes the rate-limiting step in FA de novo production. The level of PA in the ER is responsible for transcriptional regulation of many genes involved in PL synthesis, in particular INO1, by binding and sequestering the repressor Opi1 at the nuclear ER.(B) Schematic view of the yeast Acc1 protein (2,233 amino acids). The enzyme consists of three domains: the biotin carboxylase domain (BC, amino acids [aa] 58–567), the biotin-carboxyl carrier protein (BCCP, aa 701–767) and the carboxyltransferase domain (CT, aa 1603–2101). The serine residue at position 1157 is the phosphorylation site for Snf1 kinase, which is located in an R/K-X-X-S consensus motif that is present in many Snf1 substrates.See also .
